Sarma2012 - Interaction topologies of MAPK cascade (M1_K2_USEQ_short_duration_signal) (BioModels MODEL1204280025)

Publication: PMID 22748295

Sarma2012 - Interaction topologies of MAPK cascade (M1_K2_USEQ_short_duration_signal)
The paper presents the various interaction topologies between the kinases and phosphatases of MAPK cascade. They are represented as M1, M2, M3 and M4. The kinases of the cascades are MKKK, MKK and MK, and Phos1, Phos2 and Phos3 are phosphatases of the system. All three kinases in a M1 type network have specific phosphatases Phos1, Phos2 and Phos3 for the dephosphorylation process. In a M2 type system, kinases MKKK and MKK are dephosphorylated by Phos1 and MK is dephosphorylated by Phos2. The architecture of system like M3 is such that MKKK gets dephosphorylated by Phos1, whereas Phos2 dephosphorylates both MKK and MK. Finally, the MAPK cascade exhibiting more complex design of interaction such as M4 is such that MKKK and MKK are dephosphorylated by Phos1 whereas MKK and MK are dephosphorylated by Phos2. In addition, as it is plausible that the kinases can sequester their respective phosphatases by binding to them, this is considered in the design of the systems (PSEQ-sequestrated system; USEQ-Unsequestrated system). The robustness of different interaction designs of the systems is checked, considering both MichaelisMenten type kinetics (K1) and elementary mass action kinetics (K2). In the living systems, the MAPK cascade transmit both short and long duration signals where short duration signals trigger proliferation and long duration signals trigger cell differentiation. These signal variants are considered to interpret the systems behaviour. It is also tested how the robustness and signal response behaviour of K2 models are affected when K2 assumes quasi steady state (QSS). The combinations of the above variants resulted in 40 models (MODEL1204280001-40). All these 40 models are available from BioModels Database .
Models that correspond to type M4 with mass-action kinetics K2, in four condition 1) USEQ [ MODEL1204280020 - M4_K2_USEQ], 2) PSEQ [ MODEL1204280024 - M4_K2_PSEQ], 3) QSS_USEQ [ MODEL1204280036 - M4_K2_QSS_USEQ] and 4) QSS_PSEQ [ MODEL1204280040 - M4_K2_QSS_PSEQ] are available from the curated branch. The remaining 36 models can be accessed from the non-curated branch.
This model [ MODEL1204280025 - M1_K2_USEQ_short_duration_signal] correspond to type M1 with mass action kinetics K2, in short_duration_signal and USEQ (Unsequestrated ) condition. This model can accessed from the non-curated branch of BioModels Database .
This model is described in the article:
Different designs of kinase-phosphatase interactions and phosphatase sequestration shapes the robustness and signal flow in the MAPK cascade.
Sarma U, Ghosh I.
BMC Syst Biol. 2012 Jul 2;6(1):82.
Abstract:
ABSTRACT:
BACKGROUND: The three layer mitogen activated protein kinase (MAPK) signaling cascade exhibits different designs of interactions between its kinases and phosphatases. While the sequential interactions between the three kinases of the cascade are tightly preserved, the phosphatases of the cascade, such as MKP3 and PP2A, exhibit relatively diverse interactions with their substrate kinases. Additionally, the kinases of the MAPK cascade can also sequester their phosphatases. Thus, each topologically distinct interaction design of kinases and phosphatases could exhibit unique signal processing characteristics, and the presence of phosphatase sequestration may lead to further fine tuning of the propagated signal. RESULTS:
We have built four models of the MAPK cascade, each model with identical kinase-kinase interactions but unique kinases-phosphatases interactions. Our simulations unravelled that MAPK cascade's robustness to external perturbations is a function of nature of interaction between its kinases and phosphatases. The cascade's output robustness was enhanced when phosphatases were sequestrated by their target kinases. We uncovered a novel implicit/hidden negative feedback loop from the phosphatase MKP3 to its upstream kinase Raf-1, in a cascade resembling the B cell MAPK cascade. Notably, strength of the feedback loop was reciprocal to the strength of phosphatases' sequestration and stronger sequestration abolished the feedback loop completely. An experimental method to verify the presence of the feedback loop is also proposed. We further showed, when the models were activated by transient signal, memory (total time taken by the cascade output to reach its unstimulated level after removal of signal) of a cascade was determined by the specific designs of interaction among its kinases and phosphatases. CONCLUSIONS:
Differences in interaction designs among the kinases and phosphatases can differentially shape the robustness and signal response behaviour of the MAPK cascade and phosphatase sequestration dramatically enhances the robustness to perturbations in each of the cascade. An implicit negative feedback loop was uncovered from our analysis and we found that strength of the negative feedback loop is reciprocally related to the strength of phosphatase sequestration. Duration of output phosphorylation in response to a transient signal was also found to be determined by the individual cascade's kinase-phosphatase interaction design.

Compartments: compartment (size 1)

Species
- MK: symbol species_1; initial 1200
- MKK-PP: symbol species_2; initial 0
- MK_MKK-PP: symbol species_3; initial 0
- MK-P: symbol species_4; initial 0
- MK-P_MKK-PP: symbol species_5; initial 0
- MK-PP: symbol species_6; initial 0
- MKK: symbol species_7; initial 1200
- MKKK-P: symbol species_8; initial 0
- MKK_MKKK-P: symbol species_9; initial 0
- MKK-P: symbol species_10; initial 0
- MKK-P_MKKK-P: symbol species_11; initial 0
- MKK-PP_P2: symbol species_12; initial 0
- P2: symbol species_13; initial 100
- MK-PP_P3: symbol species_14; initial 0
- P3: symbol species_15; initial 200
- MK-P_P3: symbol species_16; initial 0
- MK_P3: symbol species_17; initial 0
- MKK-P_P2: symbol species_18; initial 0
- MKK_P2: symbol species_19; initial 0
- MKKK: symbol species_20; initial 300
- MKKK_Sig: symbol species_21; initial 0
- Sig: symbol species_22; initial 10
- MKKK-P_P1: symbol species_23; initial 0
- P1: symbol species_24; initial 100
- MKKK_P1: symbol species_25; initial 0

Reactions
1. 15: MK + MKK-PP <=> MK_MKK-PP
   modifiers: MK, MKK-PP, MK_MKK-PP
   rate = compartment_1 * (k1 * species_1 * species_2 - k2 * species_3)
   with k1 = 0.02, k2 = 1
2. 16: MK_MKK-PP => MK-P + MKK-PP
   modifier: MK_MKK-PP
   rate = compartment_1 * k1 * species_3
   with k1 = 0.01
3. 17: MK-P + MKK-PP <=> MK-P_MKK-PP
   modifiers: MK-P, MKK-PP, MK-P_MKK-PP
   rate = compartment_1 * (k1 * species_4 * species_2 - k2 * species_5)
   with k1 = 0.032, k2 = 1
4. 18: MK-P_MKK-PP => MK-PP + MKK-PP
   modifier: MK-P_MKK-PP
   rate = compartment_1 * k1 * species_5
   with k1 = 15
5. 19: MK-PP + P3 <=> MK-PP_P3
   modifiers: MK-PP, P3, MK-PP_P3
   rate = compartment_1 * (k1 * species_6 * species_15 - k2 * species_14)
   with k1 = 0.045, k2 = 1
6. 20: MK-PP_P3 => MK-P + P3
   modifier: MK-PP_P3
   rate = compartment_1 * k1 * species_14
   with k1 = 0.092
7. 21: MK-P + P3 <=> MK-P_P3
   modifiers: MK-P, P3, MK-P_P3
   rate = compartment_1 * (k1 * species_4 * species_15 - k2 * species_16)
   with k1 = 0.01, k2 = 1
8. 22: MK-P_P3 => MK + P3
   modifier: MK-P_P3
   rate = compartment_1 * k1 * species_16
   with k1 = 0.086
9. 23: MK_P3 <=> MK + P3
   modifiers: MK_P3, MK, P3
   rate = compartment_1 * (k1 * species_17 - k2 * species_1 * species_15)
   with k1 = 0, k2 = 0
10. 6: MKK + MKKK-P <=> MKK_MKKK-P
   modifiers: MKK, MKKK-P, MKK_MKKK-P
   rate = compartment_1 * (k1 * species_7 * species_8 - k2 * species_9)
   with k1 = 0.02, k2 = 1
11. 7: MKK_MKKK-P => MKK-P + MKKK-P
   modifier: MKK_MKKK-P
   rate = compartment_1 * k1 * species_9
   with k1 = 0.01
12. 8: MKK-P + MKKK-P <=> MKK-P_MKKK-P
   modifiers: MKK-P, MKKK-P, MKK-P_MKKK-P
   rate = compartment_1 * (k1 * species_10 * species_8 - k2 * species_11)
   with k1 = 0.032, k2 = 1
13. 9: MKK-P_MKKK-P => MKK-PP + MKKK-P
   modifier: MKK-P_MKKK-P
   rate = compartment_1 * k1 * species_11
   with k1 = 15
14. 10: MKK-PP + P2 <=> MKK-PP_P2
   modifiers: MKK-PP, P2, MKK-PP_P2
   rate = compartment_1 * (k1 * species_2 * species_13 - k2 * species_12)
   with k1 = 0.045, k2 = 1
15. 11: MKK-PP_P2 => MKK-P + P2
   modifier: MKK-PP_P2
   rate = compartment_1 * k1 * species_12
   with k1 = 0.092
16. 12: MKK-P + P2 <=> MKK-P_P2
   modifiers: MKK-P, P2, MKK-P_P2
   rate = compartment_1 * (k1 * species_10 * species_13 - k2 * species_18)
   with k1 = 0.01, k2 = 1
17. 13: MKK-P_P2 => MKK + P2
   modifier: MKK-P_P2
   rate = compartment_1 * k1 * species_18
   with k1 = 0.086
18. 14: MKK_P2 <=> MKK + P2
   modifiers: MKK_P2, MKK, P2
   rate = compartment_1 * (k1 * species_19 - k2 * species_7 * species_13)
   with k1 = 0, k2 = 0
19. 1: MKKK + Sig <=> MKKK_Sig
   modifiers: MKKK, Sig, MKKK_Sig
   rate = compartment_1 * (k1 * species_20 * species_22 - k2 * species_21)
   with k1 = 0.02, k2 = 1
20. 2: MKKK_Sig => MKKK-P + Sig
   modifier: MKKK_Sig
   rate = compartment_1 * k1 * species_21
   with k1 = 1
21. 3: MKKK-P + P1 <=> MKKK-P_P1
   modifiers: MKKK-P, P1, MKKK-P_P1
   rate = compartment_1 * (k1 * species_8 * species_24 - k2 * species_23)
   with k1 = 0.02, k2 = 1
22. 4: MKKK-P_P1 => MKKK + P1
   modifier: MKKK-P_P1
   rate = compartment_1 * k1 * species_23
   with k1 = 0.086
23. 5: MKKK_P1 <=> MKKK + P1
   modifiers: MKKK_P1, MKKK, P1
   rate = compartment_1 * (k1 * species_25 - k2 * species_20 * species_24)
   with k1 = 0, k2 = 0

Parameters
parameter_1 (quantity_1) = 0

Events
- 1: when time >= 600, set species_22 = 0, species_21 = 0